Anteiso-C17:0 CoA (cpd15802) in ModelSEED biochemistry

formula C38H65N7O17P3S, charge -3, mass 1016.0

Formed in:
- ATP + CoA + H+ + fa12 <=> PPi + AMP + Anteiso-C17:0 CoA (rxn10408, EC 6.2.1.3)
Consumed in:
- 0.1 Palmitoyl-CoA + 0.03 strcoa + 0.03 Myristoyl-CoA + 0.01 1ag3p_BS + 0.07 Iso-C17:0 CoA + 0.17 Anteiso-C17:0 CoA + 0.01 Iso-C14:0 CoA + 0.2 Iso-C15:0 CoA + 0.34 Anteiso-C15:0 CoA + 0.05 Iso-C16:0 CoA <=> CoA + 0.01 1,2-diacyl-sn-glycerol 3-phosphate (rxn10403, EC 2.3.1.51)
- Glycerol-3-phosphate + 0.1 Palmitoyl-CoA + 0.03 strcoa + 0.03 Myristoyl-CoA + 0.07 Iso-C17:0 CoA + 0.17 Anteiso-C17:0 CoA + 0.01 Iso-C14:0 CoA + 0.2 Iso-C15:0 CoA + 0.34 Anteiso-C15:0 CoA + 0.05 Iso-C16:0 CoA <=> CoA + 0.84 H+ + 0.01 1ag3p_BS (rxn10410, EC 2.3.1.15)